Type: complex
Organism: Homo sapiens

Curated causal relations that act on it:
IFT122 (Intraflagellar transport protein 122 homolog) is a component of [this complex].
  Evidence (PMID 22118932; Homo sapiens): The process of Intraflagellar Transport (IFT) is of central importance for both the assembly and maintenance of cilia, as it delivers building blocks from their site of synthesis in the cell body to the ciliary assembly site at the tip of the cilium. A key player in this process is the multi-subunit IFT-complex, which acts as an adapter between the motor proteins required for movement and the ciliary cargo proteins. With the exception of IFT43, the members of the IFT-A complex are large proteins with molecular masses above 120 kDa. IFT144, IFT140, IFT122 and IFT121 protein sequences are predicted to have a remarkably similar domain organization with the N-terminal regions containing WD-repeats that are known to fold into β-propellers, while the C-terminal part is predicted to contain α-helical TPR repeats (Fig. 1).

IFT140 (Intraflagellar transport protein 140 homolog) is a component of [this complex].
  Evidence (PMID 22118932; Homo sapiens): The process of Intraflagellar Transport (IFT) is of central importance for both the assembly and maintenance of cilia, as it delivers building blocks from their site of synthesis in the cell body to the ciliary assembly site at the tip of the cilium. A key player in this process is the multi-subunit IFT-complex, which acts as an adapter between the motor proteins required for movement and the ciliary cargo proteins. With the exception of IFT43, the members of the IFT-A complex are large proteins with molecular masses above 120 kDa. IFT144, IFT140, IFT122 and IFT121 protein sequences are predicted to have a remarkably similar domain organization with the N-terminal regions containing WD-repeats that are known to fold into β-propellers, while the C-terminal part is predicted to contain α-helical TPR repeats (Fig. 1).

IFT43 (Intraflagellar transport protein 43 homolog) is a component of [this complex].
  Evidence (PMID 22118932; Homo sapiens): The process of Intraflagellar Transport (IFT) is of central importance for both the assembly and maintenance of cilia, as it delivers building blocks from their site of synthesis in the cell body to the ciliary assembly site at the tip of the cilium. A key player in this process is the multi-subunit IFT-complex, which acts as an adapter between the motor proteins required for movement and the ciliary cargo proteins. With the exception of IFT43, the members of the IFT-A complex are large proteins with molecular masses above 120 kDa. IFT144, IFT140, IFT122 and IFT121 protein sequences are predicted to have a remarkably similar domain organization with the N-terminal regions containing WD-repeats that are known to fold into β-propellers, while the C-terminal part is predicted to contain α-helical TPR repeats (Fig. 1).

TTC21B (Tetratricopeptide repeat protein 21B) is a component of [this complex].
  Evidence (PMID 22118932; Homo sapiens): The process of Intraflagellar Transport (IFT) is of central importance for both the assembly and maintenance of cilia, as it delivers building blocks from their site of synthesis in the cell body to the ciliary assembly site at the tip of the cilium. A key player in this process is the multi-subunit IFT-complex, which acts as an adapter between the motor proteins required for movement and the ciliary cargo proteins. With the exception of IFT43, the members of the IFT-A complex are large proteins with molecular masses above 120 kDa. IFT144, IFT140, IFT122 and IFT121 protein sequences are predicted to have a remarkably similar domain organization with the N-terminal regions containing WD-repeats that are known to fold into β-propellers, while the C-terminal part is predicted to contain α-helical TPR repeats (Fig. 1).

WDR19 (WD repeat-containing protein 19) is a component of [this complex].
  Evidence (PMID 22118932; Homo sapiens): The process of Intraflagellar Transport (IFT) is of central importance for both the assembly and maintenance of cilia, as it delivers building blocks from their site of synthesis in the cell body to the ciliary assembly site at the tip of the cilium. A key player in this process is the multi-subunit IFT-complex, which acts as an adapter between the motor proteins required for movement and the ciliary cargo proteins. With the exception of IFT43, the members of the IFT-A complex are large proteins with molecular masses above 120 kDa. IFT144, IFT140, IFT122 and IFT121 protein sequences are predicted to have a remarkably similar domain organization with the N-terminal regions containing WD-repeats that are known to fold into β-propellers, while the C-terminal part is predicted to contain α-helical TPR repeats (Fig. 1).

WDR35 (WD repeat-containing protein 35) is a component of [this complex].
  Evidence (PMID 22118932; Homo sapiens): The process of Intraflagellar Transport (IFT) is of central importance for both the assembly and maintenance of cilia, as it delivers building blocks from their site of synthesis in the cell body to the ciliary assembly site at the tip of the cilium. A key player in this process is the multi-subunit IFT-complex, which acts as an adapter between the motor proteins required for movement and the ciliary cargo proteins. With the exception of IFT43, the members of the IFT-A complex are large proteins with molecular masses above 120 kDa. IFT144, IFT140, IFT122 and IFT121 protein sequences are predicted to have a remarkably similar domain organization with the N-terminal regions containing WD-repeats that are known to fold into β-propellers, while the C-terminal part is predicted to contain α-helical TPR repeats (Fig. 1).

Regulated entity: ITF complex
Identifier: SIGNOR-C613
Members: TTC21B, WDR19, IFT43, IFT140, IFT122, WDR35